Myristic Acid
Salmo salar, Comparative Toxicogenomics Database, MeSH D019814

Effects on cell and tissue processes:
- [Dichlorodiphenyl Dichloroethylene affects lipid metabolic process] which results in increased abundance of Myristic Acid, in Hepatocytes, Cells, Cultured (PMID 29148584)
